Relations of Homo sapiens TLL2 in Comparative Toxicogenomics Database, through Pathway Commons
Pathway Commons computed the links between genes from records about chemicals. Many just mean that two genes share a chemical or a treatment in the cited papers.

TLL2 has its expression controlled by NOG [PMID 27188386].
TLL2 is affected by 17alpha-ethynylestradiol [PMID 18936297]; 17beta-estradiol [PMID 23019147]; 2,3,7,8-tetrachlorodibenzodioxine [PMID 21296121, 32109520, 33387578]; 4,4'-sulfonyldiphenol [PMID 30616060]; Aflatoxin B2 alpha [PMID 30157460]; Arsenic Trioxide [PMID 26705709]; N(alpha)-methyl-L-tryptophan [PMID 31054353]; aflatoxin B1 [PMID 27153756]; all-trans-retinoic acid [PMID 23724009, 28689802, 33167477]; benzo[a]pyrene [PMID 27901495, 30157460]; dorsomorphin [PMID 27188386]; endosulfan [PMID 26615145]; entinostat [PMID 26272509, 27188386]; genistein [PMID 23019147]; methylmercury chloride [PMID 28001369]; paracetamol [PMID 26690555, 33387578]; phenylmercury acetate [PMID 26272509, 27188386]; progesterone [PMID 18070364]; urethane [PMID 28818685]; valproic acid [PMID 23179753, 24935251, 28001369]; zinc sulfate [PMID 16330358].